# C2y-C5x:C1c+*-*+O5x:C1x+N2x-C1x+N1x; N2x-N1x:*-*:C2y+C8y-C5x+C8y
KEGG reaction class RC03333 (atom-type changes at the reaction centre, the different atoms and the matched atoms)

## Substrate-product pairs
* 7,8-Dihydroneopterin / 7,8-Dihydroxanthopterin

## Reactions
* 7,8-Dihydroneopterin + Oxygen <=> 7,8-Dihydroxanthopterin + Formate + Glycolaldehyde (R11037)

## Pathways
* Folate biosynthesis (rn00790)

## Orthologs
* 7,8-dihydroneopterin aldolase/epimerase/oxygenase [EC:4.1.2.25 5.1.99.8 1.13.11.81] (K01633)
